POF1 (SGD:S000000552)
GO-CAM causal activity model. Organism: Saccharomyces cerevisiae S288C.

Annotated activities:
- POF1 has ATP hydrolysis activity [direct assay: PMID 22204397]
- POF1 acts in ERAD pathway [mutant phenotype: PMID 22204397]
- POF1 acts in invasive growth in response to glucose limitation [genetic interaction: PMID 21460040]
- POF1 acts in NAD+ biosynthetic process via the salvage pathway [genetic interaction: PMID 24759102]
- POF1 acts in pseudohyphal growth [genetic interaction: PMID 21460040]
- POF1 has nicotinamide-nucleotide adenylyltransferase activity [genetic interaction: PMID 24759102]
- POF1 has nicotinamide-nucleotide adenylyltransferase activity; input nicotinamide mononucleotide [direct assay: PMID 24759102]
- POF1 has nicotinamide-nucleotide adenylyltransferase activity; output NAD(+) [direct assay: PMID 24759102]
Other statements:
- POF1 (located in cytoplasm) [direct assay: PMID 24759102]
- POF1 (located in nucleus) [direct assay: PMID 24759102]